Regulator: SEMA3B
Type: protein
Organism: Homo sapiens
Identifier: Q13214
Protein name: Semaphorin-3B

Targets:
SEMA3B up-regulates the activity of NRP1 by binding. PMID 25335892
SEMA3B up-regulates the activity of NRP2 by binding. PMID 25335892
SEMA3B up-regulates the activity of PLXNA2 by binding. PMID 25335892
SEMA3B up-regulates the activity of PLXNA4 by binding. PMID 25335892